Ankrah2021 - Genome scale metabolic model of Drosophila gut microbe Acetobacter fabarum (BioModels MODEL2002040002): genome-scale metabolic model of Acetobacter fabarum
Genome scale metabolic model of Drosophila gut microbe Acetobacter fabarum
An important goal for many nutrition-based microbiome studies is to identify the metabolic function of microbes in complex microbial communities and their impact on host physiology. This research can be confounded by poorly understood effects of community composition and host diet on the metabolic traits of individual taxa. Here, we investigated these multiway interactions by constructing and analyzing metabolic models comprising every combination of five bacterial members of the Drosophila gut microbiome (from single taxa to the five-member community of Acetobacter and Lactobacillus species) under three nutrient regimes. We show that the metabolic function of Drosophila gut bacteria is dynamic, influenced by community composition, and responsive to dietary modulation. Furthermore, we show that ecological interactions such as competition and mutualism identified from the growth patterns of gut bacteria are underlain by a diversity of metabolic interactions, and show that the bacteria tend to compete for amino acids and B vitamins more frequently than for carbon sources. Our results reveal that, in addition to fermentation products such as acetate, intermediates of the tricarboxylic acid (TCA) cycle, including 2-oxoglutarate and succinate, are produced at high flux and cross-fed between bacterial taxa, suggesting important roles for TCA cycle intermediates in modulating Drosophila gut microbe interactions and the potential to influence host traits. These metabolic models provi

The model has 1117 reactions, 1016 metabolites and 750 genes. Metabolites by compartment: cytoplasm 839, extracellular 127, periplasm 50.

Subsystems (reactions, genes):
- Transport: 154, 65
- Exchange: 127, 0
- Fatty Acid Elongation-Saturated: 39, 7
- Vitamin B12 (cobalamin) biosynthesis: 33, 21
- Glycerophospholipid metabolism: 32, 8
- Cardiolipin Biosynthesis: 28, 4
- Purine metabolism: 22, 19
- Fatty Acid Elongation-Unsaturated: 21, 8
- Oxidative Phosphorylation: 18, 54
- Vitamin B9 (folate) biosynthesis: 17, 18
- Pyruvate metabolism: 16, 19
- tRNA Charging: 16, 17
- Arginine biosynthesis: 15, 24
- Vitamin B7 (biotin) biosynthesis: 15, 12
- Unassigned: 14, 24
- Cofactor and Prosthetic Group Biosynthesis: 14, 14
- CDP-Diacylglycerol Biosynthesis: 14, 3
- CDP-diacylglycerol biosynthesis: 14, 4
- Phosphatidylethanolamine Biosynthesis: 14, 2
- Pentose phosphate pathway: 13, 13
- Lipopolysaccharide biosynthesis: 13, 14
- Vitamin B3 (niacin) biosynthesis: 12, 10
- Glycolysis/gluconeogenesis: 12, 14
- Citric acid cycle: 12, 14
- Terpenoid backbone biosynthesis: 11, 12
- Glyoxylate and dicarboxylate metabolism: 11, 12
- Fatty acid biosynthesis: 11, 2
- Ubiquinol-8 biosynthesis: 10, 13
- Peptidoglycan Biosynthesis: 10, 8
- Peptidoglycan Maturation: 10, 8
- Histidine biosynthesis: 9, 12
- Lysine biosynthesis: 9, 10
- Porphyrin and chlorophyll metabolism: 9, 9
- One carbon pool by folate: 9, 8
- Chorismate biosynthesis: 8, 7
- Tryptophan biosynthesis: 8, 8
- Cysteine and methionine metabolism: 8, 7
- Vitamin B2 (riboflaavin) biosynthesis: 8, 7
- Pyrimidine metabolism: 8, 11
- Methionine biosynthesis: 7, 6
- Vitamin B1 (thiamine) biosynthesis: 7, 11
- Vitamin B6 (pyridoxine) biosynthesis: 7, 6
- Purine metabolism (Guanosine nucleotide biosynthesis): 7, 6
- Membrane Lipid Metabolism: 7, 2
- Lipopolysaccharide Biosynthesis / Recycling: 7, 2
- Leucine biosynthesis: 6, 6
- Arginine metabolism: 6, 5
- Fructose and mannose metabolism: 6, 6
- Pyrimidine metabolism (UMP biosynthesis): 6, 7
- Pyrimidine metabolism (deoxyribonucleotide de novo biosynthesis): 6, 6
- Purine metabolism (5-Aminoimidazole Ribonucleotide biosynthesis): 6, 8
- Purine metabolism (IMP biosynthesis): 6, 6
- Isoleucine biosynthesis: 5, 7
- Serine biosynthesis: 5, 8
- Vitamin B5 (pantothenate) biosynthesis: 5, 6
- Pentose and glucuronate interconversions: 5, 5
- Starch and sucrose metabolism: 5, 2
- Alternate Carbon Metabolism: 5, 5
- Nucleotide Salvage Pathway: 5, 1
- Threonine biosynthesis: 4, 3
- Valine biosynthesis: 4, 7
- Proline metabolism: 4, 3
- Nitrogen metabolism: 4, 3
- Coenzyme A biosynthesis: 4, 3
- Heme Biosynthesis: 4, 5
- Glycolysis/Gluconeogenesis: 4, 10
- Galactose metabolism: 4, 3
- Propanoate metabolism: 4, 4
- Butanoate metabolism: 4, 3
- Pyrimidine metabolism (UTP and CTP de novo biosynthesis): 4, 6
- Purine metabolism (Adenosine ribonucleotide biosynthesis): 4, 3
- UDP-N-Acetyl-D-Glucosamine Biosynthesis I: 4, 3
- Aminosugar and nucleotide sugar metabolism: 4, 4
- Fatty Acid Biosynthesis Initiation: 4, 9
- Fatty acid metabolism: 4, 1
- Glycerophospholipid Metabolism: 4, 1
- Phenylalanine biosynthesis: 3, 4
- Proline biosynthesis: 3, 3
- Tyrosine biosynthesis: 3, 7
- Alanine metabolism: 3, 4
- Glutamate metabolism: 3, 6
- Methionine metabolism: 3, 4
- Sulfur metabolism: 3, 3
- Vitamin B2 (riboflaavin) metabolism: 3, 3
- Siroheme biosynthesis: 3, 1
- Glutathione metabolism: 3, 7
- Methylglyoxal Metabolism: 3, 4
- Purine metabolism (Adenosine deoxyribonucleotides de novo biosynthesis): 3, 4
- Inositol phosphate metabolism: 3, 2
- Murein Recycling: 3, 2
- Exchange/demand reaction: 3, 98
- Sink reaction: 3, 0
- Aspartate biosynthesis: 2, 7
- Sulfate assimilation: 2, 2
- Cysteine biosynthesis: 2, 3
- beta-Alanine metabolism: 2, 3
- Glutamate Metabolism: 2, 1
- Glycine, serine and threonine metabolis: 2, 5
- Glycine, serine and threonine metabolism: 2, 2
- Valine metabolism: 2, 1
- Vitamin B7 (biotin) metabolism: 2, 3
- Carotenoid biosynthesis: 2, 3
- Glutathione biosynthesis: 2, 2
- GDP-Mannose Biosynthesis: 2, 2
- Pyruvate Metabolism: 2, 3
- ROS detoxification: 2, 1
- Lipoate metabolism: 2, 2
- Pyrimidine metabolism (deoxyribonucleotide phosphorylation): 2, 3
- Pyrimidine metabolism (CMP phosphorylation): 2, 2
- Polyisoprenoid Biosynthesis: 2, 2
- Demand reaction: 2, 0
- Glutamate biosynthesis: 1, 2
- Glutamine biosynthesis: 1, 1
- Glycine biosynthesis: 1, 1
- D-Alanine metabolism: 1, 1
- Histidine metabolism: 1, 3
- Lysine degradation: 1, 1
- Threonine metabolism: 1, 2
- Tyrosine metabolism: 1, 4
- Retinol metabolism: 1, 4
- Pantothenate and CoA biosynthesis: 1, 1
- Ubiquinone and other terpenoid-quinone biosynthesis: 1, 3
- Methane metabolism: 1, 2
- Purine metabolsm: 1, 1
- Amino sugar and nucleotide sugar metabolism: 1, 1
- Cell Envelope Biosynthesis: 1, 1
- Fatty acid synthesis: 1, 3
- Cell wall biosynthesis: 1, 1
- Transport, Inner Membrane: 1, 1
- Inorganic Ion  Metabolism: 1, 1
- Biomass: 1, 0

Biomass reaction AF_biomass: 0.000223 10-Formyltetrahydrofolate [cytoplasm] + 2.6e-05 [2Fe-2S] iron-sulfur cluster [cytoplasm] + 0.000223 2-Octaprenyl-6-hydroxyphenol [cytoplasm] + 0.00026 [4Fe-4S] iron-sulfur cluster [cytoplasm] + 0.513689 L-Alanine [cytoplasm] + 0.000223 S-Adenosyl-L-methionine [cytoplasm] + 0.295792 L-Arginine [cytoplasm] + 0.241055 L-Asparagine [cytoplasm] + 0.241055 L-Aspartate [cytoplasm] + 75.5522 ATP [cytoplasm] + 2e-06 Biotin [cytoplasm] + 0.005205 Calcium [cytoplasm] + 0.005205 Chloride [cytoplasm] + 0.000576 Coenzyme A [cytoplasm] + 2.5e-05 Co2+ [cytoplasm] + 0.133508 CTP [cytoplasm] + 0.000709 Cu2+ [cytoplasm] + 0.09158 L-Cysteine [cytoplasm] + 0.026166 dATP [cytoplasm] + 0.027017 dCTP [cytoplasm] + 0.027017 dGTP [cytoplasm] + 0.026166 dTTP [cytoplasm] + 0.000223 Flavin adenine dinucleotide oxidized [cytoplasm] + 0.006715 Fe2+ [cytoplasm] + 0.007808 Fe3+ [cytoplasm] + 0.26316 L-Glutamine [cytoplasm] + 0.26316 L-Glutamate [cytoplasm] + 0.612638 Glycine [cytoplasm] + 0.215096 GTP [cytoplasm] + 70.0288 H2O [cytoplasm] + 0.094738 L-Histidine [cytoplasm] + 0.290529 L-Isoleucine [cytoplasm] + 0.195193 potassium [cytoplasm] + 0.019456 KDO(2)-lipid IV(A) [cytoplasm] + 0.450531 L-Leucine [cytoplasm] + 0.343161 L-Lysine [cytoplasm] + 0.153686 L-Methionine [cytoplasm] + 0.008675 magnesium [cytoplasm] + 0.000223 5,10-Methylenetetrahydrofolate [cytoplasm] + 0.000691 Mn2+ [cytoplasm] + 7e-06 Molybdate [cytoplasm] + 0.013894 two disacharide linked murein units, pentapeptide crosslinked tetrapeptide (A2pm->D-ala) (middle of chain) [periplasm] + 0.001831 Nicotinamide adenine dinucleotide [cytoplasm] + 0.000447 Nicotinamide adenine dinucleotide phosphate [cytoplasm] + 0.013013 Ammonium [cytoplasm] + 0.000323 nickel [cytoplasm] + 0.045946 phosphatidylethanolamine (dihexadecanoyl, n-C16:0) [cytoplasm] + 0.02106 phosphatidylethanolamine (dihexadec-9enoyl, n-C16:1) [cytoplasm] + 0.185265 L-Phenylalanine [cytoplasm] + 0.000223 Protoheme [cytoplasm] + 0.221055 L-Proline [cytoplasm] + 0.000223 Pyridoxal 5-phosphate [cytoplasm] + 0.000223 Riboflavin [cytoplasm] + 0.215792 L-Serine [cytoplasm] + 0.000223 Siroheme [cytoplasm] + 0.004338 Sulfate [cytoplasm] + 9.8e-05 Succinyl-CoA [cytoplasm] + 0.000223 5,6,7,8-Tetrahydrofolate [cytoplasm] + 0.000223 Thiamine diphosphate [cytoplasm] + 0.253687 L-Threonine [cytoplasm] + 0.056843 L-Tryptophan [cytoplasm] + 0.137896 L-Tyrosine [cytoplasm] + 5.5e-05 Undecaprenyl diphosphate [cytoplasm] + 0.144104 UTP [cytoplasm] + 0.423162 L-Valine [cytoplasm] + 0.000341 Zinc [cytoplasm] => 75.3772 ADP [cytoplasm] + 75.3772 H+ [cytoplasm] + 75.3732 Phosphate [cytoplasm] + 0.773903 Diphosphate [cytoplasm]